References for The ExeAB (ExeAB) Secretin Assembly/Export Complex Family (TC 9.B.42)
============================================================

The putative secretin assembly/export complex, ExeAB. However, ExeA binds to peptidoglycan and forms a multimer for assembly of the type II secretion apparatus in Aeromonas hydrophila (Li & Howard et al., 2010).
Uncharacterized protein of 534 aas and 1 centrally located TMSs.
Putative general secretory pathway protein, GspA, of 489 aas